glycine + O2 = 2-iminoacetate + H2O2
Rhea reaction RHEA:33343

Participants:
- glycine [glycine zwitterion]: CHEBI:57305; formula C2H5NO2, charge 0; SMILES [NH3+]CC(=O)[O-]
- O2 [dioxygen]: CHEBI:15379; formula O2, charge 0; SMILES O=O
- 2-iminoacetate [dehydroglycine zwitterion]: CHEBI:77846; formula C2H3NO2, charge 0; SMILES [NH2+]=CC(=O)[O-]
- H2O2 [hydrogen peroxide]: CHEBI:16240; formula H2O2, charge 0; SMILES OO
Reaction SMILES (left to right): [NH3+]CC(=O)[O-].O=O>>[NH2+]=CC(=O)[O-].[H]OO[H]
Status: approved, chemically balanced.
Cross-references: MetaCyc RXN-12614; KEGG R07463
Comment: RHEA:33343 part of RHEA:11532.

Literature: PMID:11744710, PMID:9827558
